Arabidopsis thaliana: enzymatic reactions outside pathways, EC 4.1

Source: AraCyc

Reactions:
- S-adenosyl-L-methionine + an N1-methylguanine37 in tRNAPhe + pyruvate <=> 4-demethylwyosine37 in tRNAPhe + L-methionine + 5'-deoxyadenosine + CO2 + H2O (EC 4.1.3.44; RXN-14516)
   enzyme: AT1G75200.1, encoded by AT1G75200.1; evidence: computational
- (2R,3S)-2,3-dimethylmalate <=> propanoate + pyruvate (EC 4.1.3.32; 23-DIMETHYLMALATE-LYASE-RXN)
   enzyme: 2,3-dimethylmalate lyase, encoded by AT2G43180.1; evidence: computational
- 3-oxo-dodecanoate + H+ => CO2 + 2-undecanone (EC 4.1.1.56; 3-OXOLAURATE-DECARBOXYLASE-RXN)
   enzyme: 3-oxolaurate decarboxylase, encoded by AT1G26360.1; evidence: computational
- a 2-oxo carboxylate + H+ <=> an aldehyde + CO2 (EC 4.1.1.1; PYRUVATE-DECARBOXYLASE-RXN)
   enzyme: pyruvate decarboxylase, encoded by AT5G01330.1, AT5G01320.1, AT4G33070.1, AT5G54960.1; evidence: computational
- D-tagatofuranose 1,6-bisphosphate <=> glycerone phosphate + D-glyceraldehyde 3-phosphate (EC 4.1.2.40; TAGAALDOL-RXN)
   enzyme: tagatose-bisphosphate aldolase, encoded by AT1G18270.3; evidence: computational
- sphinganine 1-phosphate <=> palmitaldehyde + O-phosphoethanolamine (EC 4.1.2.27; SPHINGANINE-1-PHOSPHATE-ALDOLASE-RXN)
   enzyme: sphinganine-1-phosphate aldolase, encoded by AT1G27980.1; evidence: computational
- 3-oxo-myristate + H+ <=> 2-tridecanone + CO2 (EC 4.1.1.56; RXN-11669)
   enzyme: 3-oxolaurate decarboxylase, encoded by AT1G26360.1; evidence: computational
- L-allo-threonine => glycine + acetaldehyde (EC 4.1.2.48, 4.1.2.49; LTAA-RXN)
   enzyme: threonine aldolase, encoded by THA2 (AT3G04520.1), THA1 (AT1G08630.1); evidence: computational
- 2-dehydro-3-deoxy-L-rhamnonate <=> pyruvate + (S)-lactaldehyde (EC 4.1.2.53; RXN0-5433)
   enzyme: 2-keto-3-deoxy-L-rhamnoate aldolase, encoded by AT4G10750.1, AT4G24080.1; evidence: computational
- (R)-mandelonitrile => hydrogen cyanide + benzaldehyde (EC 4.1.2.10; MANDELONITRILE-LYASE-RXN)
   enzyme: (R)-mandelonitrile lyase, encoded by AT1G73050.1, AT1G14190.2; evidence: computational
   enzyme: mandelonitrile lyase, encoded by AT5G10300.1; evidence: experimental, PMID 17907254
- H+ + L-histidine <=> CO2 + histamine (EC 4.1.1.22; HISTIDINE-DECARBOXYLASE-RXN)
   enzyme: histidine decarboxylase, encoded by AT1G43710.1; evidence: computational
- 3-oxo-palmitate + H+ <=> 2-pentadecanone + CO2 (EC 4.1.1.56; RXN-15283)
   enzyme: 3-oxolaurate decarboxylase, encoded by AT1G26360.1; evidence: computational
- a 3-oxoacid + H+ => a methyl ketone + CO2 (EC 4.1.1; RXN-13248; spontaneous)
   enzyme: hydrolase, encoded by AT1G26360.1; evidence: computational
- 7,8-dihydromonapterin <=> glycolaldehyde + 6-(hydroxymethyl)-7,8-dihydropterin (EC 4.1.2.25; RXN-10857)
   enzyme: dihydroneopterin aldolase, encoded by AT3G21730.1, AT5G62980.1; evidence: computational
   enzyme: 7,8-dihydromonapterin aldolase, encoded by AT3G11750.1; evidence: experimental, PMID 15107504. Note: The rate of this reaction was measured using a truncated form of the FOLB1 enzyme lacking the first 20 amino acids. At 30 deg C, the reaction proceeded at a rate of 0.31 μmol min^-1 mg -1 protein [PMID 15107504].
- H+ + malonyl-CoA => CO2 + acetyl-CoA (EC 4.1.1.9; MALONYL-COA-DECARBOXYLASE-RXN)
   enzyme: malonyl-CoA decarboxylase, encoded by AT4G04320.1; evidence: computational
